Pathway figure: Transcription factor CREB1 exhibits an opposite regulation in the downstream genes between WT and VCP TG mice in response to 2W TAC
Paper: Novel genomic targets of valosin-containing protein in protecting pathological cardiac hypertrophy. Ning Zhou, et al. Sci Rep. 2020;10:18098. PMC7582185, F4
Text mining of the figure suggests these Homo sapiens genes: VCP, TG, LYPD6, PLCXD2, REN, KCTD4, CALCB, CCN1, PRL, LEP, RSPO2, TAFA1, INHA, MUC2, GAL, IL1B, COL24A1, GRM5, GEM, MFSD2A, TACR3, NNAT, OTOF, GRIK2, CHRNA1, HLA-DRA, HLA-A, SLC17A6, CDH10, CTNNA2, HTR2C, PNMT, HPGD, ARFGEF3, GAD1, SMS, ARC, CNN1, IER2, GAD2, XKR4, SRS2, DUSP1, TIPARP, ZFP3, SORCS3, FOXP3, NEXMIF, FOS, SSBP2, MYC, KLF4, CEBPD, MIDN, EGR2, JUN, MKI67, APOLD1

Caption: Transcription factor CREB1 exhibits an opposite regulation in the downstream genes between WT and VCP TG mice in response to 2W TAC. Based on the comparison between 2W TAC and sham controls, in WT and VCP TG mice, respectively, an Ingenuity Pathway Analysis (IPA) (Qiagen’s ) of the RNA-seq data identified CREB1 as a top transcription factor in both WT and VCP TG mice but showing an opposite regulation between two groups (Data were analyzed through the use of IPA (QIAGEN Inc., https://www.qiagenbioinformatics.com/products/ingenuitypathway-analysis)). CREB1 mediated signaling was predicted to be activated in WT (a) but inhibited in VCP TG mice (b).
